Phosphorus-32
KEGG compound C19162
Also called: Phosphorus, isotope of mass 32

Properties
* Formula: P
* Exact mass: 31.9739
* Mol weight: 30.9738

Cross-references
* CAS: 14596-37-3
* PubChem: 124489834
* ChEBI: 37972
